FAVL elevation in human tumors disrupts Fanconi anemia pathway signaling and promotes genomic instability and tumor growth
FAVL elevation in human tumors disrupts Fanconi anemia pathway signaling and promotes genomic instability and tumor growth. Jun Zhang, et al. J Clin Invest. 2010 May 3;120(5):1524-1534. PMC2860942, F8

(A) In cells expressing a low level of FAVL (VL), there is perhaps a dynamic balance between 2 versions of FANCL protein (L): the free form and the complex form, activating the FA-BRCA tumor suppressor pathway and maintaining chromosomal stability. (B and C) In cells overexpressing FAVL, this balance may be disturbed, as a result of FAVL sequestration of FANCL protein and its enhancement of FANCL turnover. (B) The production of the FA complex E3 will be slightly (or not) affected when levels of FAVL are high but not beyond a threshold level. (C) However, the production of the FA complex E3 will be affected substantially when levels of FAVL exceed the threshold level. Both slightly and substantially compromised complex E3 will be able to restrain the activation of the FA-BRCA tumor suppressor pathway and, ultimately, contribute to chromosomal instability and cancer development within a relatively longer or shorter period of time, respectively.
